SynGO synapse annotation of Sqstm1
Organism: Rattus norvegicus
Type: Gene Ontology causal activity model
Rationale: Figs 7 D,F show colocalization of Ubiquitin-binding protein p62 and the presynaptic marker Bassoon after induction of autophagy.. Experimental description: "Primary rat hippocampal neurons were prepared using a modified Banker culture protocol as described previously", e3 Neuron 93, 897-913.e1-e7, February 22, 2017 mouse monoclonal anti-p62 from BD Biosciences; Cat# 610833, RRID: AB_398152
Gene products: Sqstm1

Annotated activities:
1. activity of Sqstm1 [cell-based assay, confocal microscopy, immunodetection assay, wide-field fluorescence microscopy: PMID 28231469]
   occurs in: synapse (part of glutamatergic synapse (part of hippocampal formation)) [PMID 28231469]